Increase, Ca++ (intracellular)
Key event 50, AOP-Wiki

Level of organisation: Cellular
Cell type: eukaryotic cell
Component: object calcium ion (CHEBI:39124), action increased
Upstream events: Inhibition, Ca++ ATPase
Downstream events: Mitochondrial electron transport chain, disrupted

Part of:
- Calcium-mediated neuronal ROS production and energy imbalance (AOP 26, as key event)

How it works:
Decreased Ca++ ATPase activity leads to an increase in intracellular calcium [1].

References:
- ↑ He, T., et al. 2009. Chronic lead exposure alters presynaptic calcium regulation and synaptic facilitation in Drosophila larvae. NeuroToxicology 30(5): 777-84.